Complex: Calcineurin-Calmodulin-AKAP5 complex, gamma-R2 variant
Organism: Mus musculus
Complex Portal accession: CPX-1119
Also called: Akap5:Calm1:Ppp3cc:Ppp3r2; Akap5:Calm2:Ppp3cc:Ppp3r2; Calcineurin - AKAP79 complex; Akap5:Calm3:Ppp3cc:Ppp3r2; CN - AKAP5 complex, gamma variant; PP2B - AKAP5 complex, gamma variant
Assembly: Heterotetramer

Calcium-dependent, calmodulin-stimulated protein phosphatase calcineurin in complex with plasma-membrane anchor protein Akap5. Calcineurin is important for cardiac development and pathophysiology, for nervous-system development and for some of the plastic changes in neurons that are believed to underlie learning and memory. Akap5 recruits calcineurin to the vicinity of L-type Ca2+ channels for their activation by elevated Ca2+ entering the cell. Akap5 balances the opposing effects of calcineurin and protein kinase A (PKA) (P05132) on neuronal voltage-gated L-type Ca2+ channels and coordinates the activities of calcineurin, PKA and PKC on a number of other channels and receptors. Despite its atypical PxIxIT calcineurin-recognition motif that confers stronger binding affinity by calcineurin than other substrates it allows for effective disengagement of calcineurin to couple channel activation with downstream signaling events. The calcineurin-Akap5 complex has been shown to promote NFAT signaling.

Properties: Calcineurin is a heterodimer consisting of calcineurin A (Ppp3cc) and calcineurin B (Ppp3r2) subunits. Binding of Akap5 occurs along beta-strand 14 of calcineurin A subunit.

Gene Ontology: calmodulin-dependent protein phosphatase activity (GO:0033192); cytosol (GO:0005829); ion channel binding (GO:0044325); positive regulation of calcium ion import across plasma membrane (GO:1905665); positive regulation of calcineurin-NFAT signaling cascade (GO:0070886); protein serine/threonine phosphatase complex (GO:0008287); protein serine/threonine phosphatase complex (GO:0008287)

Components:
iron(3+) (CHEBI:29034), 1 copy
zinc(2+) (CHEBI:29105), 1 copy
calcium(2+) (CHEBI:29108), 8 copies
Akap5 (A-kinase anchor protein 5, UniProt D3YVF0), 1 copy
Ppp3cc (Serine/threonine-protein phosphatase 2B catalytic subunit gamma isoform, UniProt P48455), 1 copy
UniProt P62204, 1 copy
Ppp3r2 (Calcineurin subunit B type 2, UniProt Q63811), 1 copy

EC: 3.1.3.16
Rhea reactions: RHEA:47004, RHEA:20629
Evidence: biological system reconstruction evidence based on inference from background scientific knowledge used in manual assertion (ECO:0005547)
References: PMID 11015619